msc (ZFIN:ZDB-GENE-090806-3)
Organism: Danio rerio
Type: Gene Ontology causal activity model

Annotated activities:
- msc acts causally upstream of or within skeletal muscle tissue development [mutant phenotype: PMID 21347725]